Reaction: 6-methoxy, 4',5,6,7-tetrahydroxyisoflavone (MNXM489062) = irilone (MNXM57723)
Not balanced or not checked.
Compounds:
- 6-methoxy, 4',5,6,7-tetrahydroxyisoflavone (MNXM489062; seedM:cpd28835)
- irilone (MNXM57723; chebi:5970), C16H10O6, charge 0, SMILES O=C1C(C2=CC=C(O)C=C2)=COC2=C1C(O)=C1OCOC1=C2

The same reaction in each source database:
- ModelSEED: 6-methoxy, 4',5,6,7-tetrahydroxyisoflavone = 2 H+ + Irilone

Names: RXN2GG-5226.c

Source identifiers: ModelSEED rxn28819
MetaNetX MNXR178539
